a6b1 and a6b4 Integrin signaling
Signed pathway graph from NCI-PID. Organism: Homo sapiens.
Genes (19): AKT1, CD9, CDH1, COL17A1, EGF, EGFR, ERBB2, ERBB3, GRB2, HRAS, IL1A, ITGB4, MET, MST1, MST1R, PMP22, PRKCA, RPS6KB1, SHC1

ERBB2 activates or gives rise to (+) HRAS/GTP
ERBB2 promotes (+) proteasomal ubiquitin-dependent protein catabolic process (process); cell adhesion (process)
EGF/EGFR activates or gives rise to (+) alpha6/beta4 Integrin/Laminin; HRAS/GTP
Ligand binding activates or gives rise to (+) alpha6/beta4 Integrin/Laminin; alpha6/beta4 Integrin
PRKCA activates or gives rise to (+) alpha6/beta4 Integrin/Laminin
Caspase 3 (cleaved) activates or gives rise to (+) alpha6/beta4 (cleaved) Integrin/Laminin
Caspase 7 (cleaved) activates or gives rise to (+) alpha6/beta4 (cleaved) Integrin/Laminin
HRAS/GDP activates or gives rise to (+) HRAS/GTP
IL1A activates transcription of (+) alpha6 Integrin
RXRs/RXRs/DNA/9cRA activates transcription of (+) alpha6 Integrin
alpha6/beta1 Integrin is a complex of beta1 Integrin, ITGB4, alpha6 Integrin
alpha6/beta1 Integrin activates or gives rise to (+) RPS6KB1
alpha6/beta1 Integrin promotes (+) proteasomal ubiquitin-dependent protein catabolic process (process)
alpha6/beta1 Integrin/Laminin is a complex of Laminin, alpha6/beta1 Integrin
alpha6/beta1 Integrin/CD9 is a complex of Granulosa Cell, CD9, alpha6/beta1 Integrin
alpha6/beta4 Integrin is a complex of beta1 Integrin, ITGB4, alpha6 Integrin
alpha6/beta4 Integrin activates or gives rise to (+) HRAS/GTP; alpha6/beta4 Integrin
alpha6/beta4 Integrin/Met is a complex of MET, alpha6/beta4 Integrin
Rac1b/GDP activates or gives rise to (+) Rac1b/GTP
alpha6/beta4 Integrin/Laminin is a complex of Laminin, alpha6/beta4 Integrin
alpha6/beta4 Integrin/Laminin activates or gives rise to (+) AKT1; alpha6/beta4 Integrin/Laminin; PI3K; alpha6/beta4 (cleaved) Integrin/Laminin
alpha6/beta4 Integrin/Laminin promotes (+) cell migration (process)
alpha6/beta4 Integrin/Laminin/PMP-22 is a complex of PMP22, alpha6/beta4 Integrin/Laminin
alpha6/beta4 Integrin/Laminin/PMP-22 promotes (+) myelination in the peripheral nervous system (process)
alpha6/beta4 Integrin/Laminin/BP180 is a complex of COL17A1, alpha6/beta4 Integrin/Laminin
alpha6/beta4 Integrin/Laminin/BP180 promotes (+) hemidesmosome assembly (process)
alpha6/beta4 Integrin/SHC is a complex of alpha6/beta4 Integrin/Laminin, SHC1, alpha6/beta4 Integrin
alpha6/beta4 Integrin/SHC/GRB2 is a complex of GRB2, alpha6/beta4 Integrin/SHC
alpha6/beta4 Integrin/SHC/GRB2 promotes (+) positive regulation of Ras protein signal transduction (process)
PI3K activates or gives rise to (+) Rac1b/GTP
alpha6/beta4 Integrin/Met /SHC/PI3K is a complex of PI3K, SHC1, alpha6/beta4 Integrin/Met
alpha6/beta4 Integrin/Met /SHC/PI3K promotes (+) Tumor Cell Invasion (process)
CDH1 is released or formed from alpha6/beta4 Integrin/Laminin, PI3K
CDH1 promotes (+) cell adhesion (process)
Rac1b/GTP promotes (+) cell adhesion (process)
cell adhesion activates or gives rise to (+) alpha6/beta4 Integrin/Laminin; HRAS/GTP
alpha6/beta4 Integrin/Laminin/14-3-3 is a complex of PRKCA, 14-3-3 family, alpha6/beta4 Integrin/Laminin
alpha6/beta4 Integrin/Laminin/14-3-3 promotes (+) cell migration (process)
ERBB3 is released or formed from alpha6/beta4 Integrin/Laminin
ERBB3 activates or gives rise to (+) AKT1
Ron/MSP/14-3-3 family is a complex of AKT1, MST1, 14-3-3 family, MST1R
Ron/MSP/14-3-3 family promotes (+) cell migration (process)
alpha6/beta4 (cleaved) Integrin/Laminin promotes (+) apoptosis (process); degradation (process)
apoptosis activates or gives rise to (+) alpha6/beta4 (cleaved) Integrin/Laminin